EC 2.4.1.210: limonoid glucosyltransferase (BRENDA) (part 2 of 2)
Reaction: UDP-glucose + limonin = glucosyl-limonin + UDP

Protein in Citrus limettioides: sweet lime [Zaare-Nahandi 2008]; SLLGT (B2YGX7) [Arora 2018b]
Natural substrates and products in Citrus limettioides: UDP-glucose + limonin -> limonin 17-beta-D-glucopyranoside + UDP [Arora 2018b]
Substrates and products in Citrus limettioides: UDP-glucose + limonin -> glucosyl-limonin + UDP [Zaare-Nahandi 2008]
Function in Citrus limettioides: evolution (limonoids are highly oxygenated triterpenes present mostly in Rutaceae and other limited plants of Meliaceae and Simaroubaceae, tissue distribution, overview) [Arora 2018b]; metabolism (limonoid glucosyltransferase (LGT) is a regulatory enzyme in the citrus limonoid biosynthetic pathway. Limonoid biosynthesis in plants, overview) [Arora 2018b]
Source tissue in Citrus limettioides: leaf [Zaare-Nahandi 2008]; fruit [Arora 2018b]; seed [Arora 2018b]; stem [Arora 2018b]
Cloning in Citrus limettioides: expression in Escherichia coli for sequencing [Zaare-Nahandi 2008]; gene SLLGT, single copy gene encoding LGT [Arora 2018b]
Application in Citrus limettioides: agriculture (gene sequence of limonoid UDP-glucosyltransferase in citrus fruits with different bitterness do not vary but the pattern of expression, delayed bitterness is related to delay in expression of the limonoid glucosyltransferase gene) [Zaare-Nahandi 2008]; food industry (Citxadrus limonoid glucosyltransferase which is a key playxader for natural debitterness and anticancerous potenxadtial, can be utilized for metabolic engineering of Citxadrus limonoids to get rid of delayed bitterness problem along with enhanced limonoid glucoside molecules. The presence or absence of LGT can serve as a molecxadular indicator for determining the level of accumulaxadtion of limonoid glucoside and may reflect ultimately the possibility of delayed bitterness in available Citrus germplasm. Enhanced activity of LGT in citrus fruits may increase the glucoside level, which in turn will reduce the bitterness problem) [Arora 2018b]; medicine (Citxadrus limonoid metabolic engineering, and extraction as well as utilization of bioactive limonoids for health promoting and disease-preventing benefits. Limonoids are present in a very high amount in Citrus seeds and peel and thus their extractions can have commercial value. Limonoid aglycones and a mixture of limonoid glucosides are administered in human breast cancer cell lines. It has been demonstrated that limonoids are more potent than tamoxifen for estrogen-independent breast cancer cells and equally potent as tamoxifen for estrogen-dependent breast cancer cells. Effects and mechanisms of limonoids on cancer cells, overview. The Citrus limonoids such as obacunone, limonin, nomilxadin and their glucosides and some aglycones are found to have cytotoxic effects against lung, oral and skin cancers in animal test system and human breast cancer cells) [Arora 2018b]; nutrition (the waste/byproduct left in Citrus juice industry can be efficiently utilized to separate these bioactive compounds to use them as nutraceutical and functional food for human health) [Arora 2018b]
Names used in Citrus limettioides: limonoid glucosyltransferase [Zaare-Nahandi 2008, Arora 2018b]; limonoid UDP-glucosyltransferase [Zaare-Nahandi 2008]; LGT [Arora 2018b]; limonoid GTase [Arora 2018b]; SLLGT [Arora 2018b]

Protein in Citrus maxima x Citrus paradisi: studied in [Karim 2010]
Reaction and mechanism in Citrus maxima x Citrus paradisi: UDP-glucose + limonin + H2O = glucosyl-limonin + UDP (catalytic reaction mechanism, overview) [Karim 2010]
Natural substrates and products in Citrus maxima x Citrus paradisi: UDP-glucose + limonin -> glucosyl-limonin + UDP [Karim 2010]
Inhibitors (-) in Citrus maxima x Citrus paradisi: 1-ethyl-3-(3-dimethylaminopropyl) carbodiimide (modifies tryptophan residues) [Karim 2010]; 3-nitro-L-tyrosine ethylester (modifies tryptophan residues) [Karim 2010]; citraconic anhydride (modifies lysine residues) [Karim 2010]; diethyldicarbonate (modifies histidine residues and inactivates the enzyme, pseudo first order kinetics. When the histidine modification is reversed by hydroxylamine treatment, 79% of the activity is restored) [Karim 2010]; inactivation of the enzyme following modification of carboxyl and imidazole moieties is a consequence of a loss in substrate binding and catalysis in the glucosyltransfer reaction. No inhibition by serine modifiying diisopropyl fluorophosphate and cysteine modifying 4-chloromercuribenzoate and iodoacetamide [Karim 2010]; N-bromosuccinimide (modifies tryptophan residues and inactivates the enzyme, loss of LGTase activity by NBS treatment is partially protected by pre-incubating the enzyme with excess limonin) [Karim 2010]
KM in Citrus maxima x Citrus paradisi: 0.065 mM for limonin (pH 7.0-8.4, 25°C) [Karim 2010]
kcat in Citrus maxima x Citrus paradisi: 91.7 s-1 for limonin (pH 7.0-8.4, 25°C) [Karim 2010]
Function in Citrus maxima x Citrus paradisi: limonoid glucosyltransferase is an enzyme that catalyzes the conversion of bitter limonoid into non-bitter limonoid glucoside while retaining the health benefit of limonoids in the juice [Karim 2010]
pH optimum in Citrus maxima x Citrus paradisi: 7.8 [Karim 2010]
pH range in Citrus maxima x Citrus paradisi: at an acidic pH the D-ring of the substrate that should be in an open form is closed and glycosylation does not occur. The decrease in activity at acidic pH also indicates that an essential residue participates in catalytic functioning while in the unprotonated state [Karim 2010]; 5.5-9.5 (activity range) [Karim 2010]
Temperature optimum in Citrus maxima x Citrus paradisi: 25 °C (assay at) [Karim 2010]
Application in Citrus maxima x Citrus paradisi: food industry (Limonoid glucosyltransferase is an enzyme that catalyzes the conversion of bitter limonoid into non-bitter limonoid glucoside while retaining the health benefit of limonoids in the juice. The immobilization of this enzyme in a column can solve the juice bitterness problem) [Karim 2010]
Names used in Citrus maxima x Citrus paradisi: LGTase [Karim 2010]

Protein in Citrus x paradisi: Marsh seedless grapefruit [Zaare-Nahandi 2008]; B2YGX8 [Devaiah 2016]
Natural substrates and products in Citrus x paradisi: UDP-glucose + limonin -> glucosyl-limonin + UDP [Devaiah 2016]
Substrates and products in Citrus x paradisi: UDP-glucose + limonin -> glucosyl-limonin + UDP [Zaare-Nahandi 2008]; UDP-glucose + limonoate A-ring-lactone -> UDP + limonin 17-beta-D-glucoside [Devaiah 2016]
Metals and ions in Citrus x paradisi: Mn2+ (required) [Devaiah 2016]
Function in Citrus x paradisi: evolution (the enzyme belongs to clade C of flavonoid and limonoid glucosyltransferases) [Devaiah 2016]
Source tissue in Citrus x paradisi: leaf [Zaare-Nahandi 2008]
pH optimum in Citrus x paradisi: 6.6 (assay at) [Devaiah 2016]
Temperature optimum in Citrus x paradisi: 22 °C (assay at room temperature) [Devaiah 2016]
Cloning in Citrus x paradisi: expression in Escherichia coli for sequencing [Zaare-Nahandi 2008]; gene SLLGT, DNA and amino acid sequence determination and analysis, sequence comparisons and phylogenetic analysis, recombinant expression in Escherichia coli and in Pichia pastoris [Devaiah 2016]
Purification in Citrus x paradisi: recombinant enzyme from Escherichia coli and from Pichia pastoris [Devaiah 2016]
Application in Citrus x paradisi: agriculture (gene sequence of limonoid UDP-glucosyltransferase in citrus fruits with different bitterness do not vary but the pattern of expression, delayed bitterness is related to delay in expression of the limonoid glucosyltransferase gene) [Zaare-Nahandi 2008]
Names used in Citrus x paradisi: limonoid glucosyltransferase [Zaare-Nahandi 2008]; limonoid UDP-glucosyltransferase [Zaare-Nahandi 2008]

Protein in Citrus limon: B6RNG6 (i.e. Citrus medica var. limon, cv. Assam lemon) [Arora 2018b]
Natural substrates and products in Citrus limon: UDP-glucose + limonin -> limonin 17-beta-D-glucopyranoside + UDP [Arora 2018b]
Function in Citrus limon: evolution (limonoids are highly oxygenated triterpenes present mostly in Rutaceae and other limited plants of Meliaceae and Simaroubaceae, tissue distribution, overview) [Arora 2018b]; metabolism (limonoid glucosyltransferase (LGT) is a regulatory enzyme in the citrus limonoid biosynthetic pathway. Limonoid biosynthesis in plants, overview) [Arora 2018b]
Source tissue in Citrus limon: fruit [Arora 2018b]; seed [Arora 2018b]; stem [Arora 2018b]
Variants in Citrus limon: optimization of transformation efficiency, reproducibilxadity, and regeneration for production of engineered transgenic crop plants of Citrus limon cv. Assam lemon, overview [Arora 2018b]
Cloning in Citrus limon: single copy gene encoding LGT [Arora 2018b]
Application in Citrus limon: food industry (Citxadrus limonoid glucosyltransferase which is a key playxader for natural debitterness and anticancerous potenxadtial, can be utilized for metabolic engineering of Citxadrus limonoids to get rid of delayed bitterness problem along with enhanced limonoid glucoside molecules. The presence or absence of LGT can serve as a molecxadular indicator for determining the level of accumulaxadtion of limonoid glucoside and may reflect ultimately the possibility of delayed bitterness in available Citrus germplasm. Enhanced activity of LGT in citrus fruits may increase the glucoside level, which in turn will reduce the bitterness problem) [Arora 2018b]; medicine (Citxadrus limonoid metabolic engineering, and extraction as well as utilization of bioactive limonoids for health promoting and disease-preventing benefits. Limonoids are present in a very high amount in Citrus seeds and peel and thus their extractions can have commercial value. Limonoid aglycones and a mixture of limonoid glucosides are administered in human breast cancer cell lines. It has been demonstrated that limonoids are more potent than tamoxifen for estrogen-independent breast cancer cells and equally potent as tamoxifen for estrogen-dependent breast cancer cells. Effects and mechanisms of limonoids on cancer cells, overview. The Citrus limonoids such as obacunone, limonin, nomilxadin and their glucosides and some aglycones are found to have cytotoxic effects against lung, oral and skin cancers in animal test system and human breast cancer cells) [Arora 2018b]; nutrition (the waste/byproduct left in Citrus juice industry can be efficiently utilized to separate these bioactive compounds to use them as nutraceutical and functional food for human health) [Arora 2018b]
Names used in Citrus limon: LGT [Arora 2018b]; limonoid glucosyltransferase [Arora 2018b]; limonoid GTase [Arora 2018b]

Protein in Fragaria vesca: strawberry [Sim 1997]
Natural substrates and products in Fragaria vesca: limonin + UDP-glucose -> glucosyl-limonin + UDP [Sim 1997]
Inhibitors (-) in Fragaria vesca: PO43- [Sim 1997]

Protein in Citrus limonia: citron [Sim 1997]
Natural substrates and products in Citrus limonia: limonin + UDP-glucose -> glucosyl-limonin + UDP [Sim 1997]

Protein in Citrus maxima Osbeck: Osbeck [Karim 2002a]
Substrates and products in Citrus maxima Osbeck: UDP-glucose + limonin -> glucosyl-limonin + UDP [Karim 2002a]

References:
[Sim 1997] Sim, M.K.; Lim, B.C. Purification of limonoid glucosyltransferase from navel orange albedo tissue (1997), Phytochemistry, 46, 33-37.
[Karim 2002a] Karim, M.R.; Hashinaga, F. Isolation and characterization of limonoid glucosyltransferase from pummelo albedo tissue (2002), Food Chem., 76, 431-436.
[Zaare-Nahandi 2008] Zaare-Nahandi, F.; Hosseinkhani, S.; Zamani, Z.; Asadi-Abkenar, A.; Omidbaigi, R. Delay expression of limonoid UDP-glucosyltransferase makes delayed bitterness in citrus (2008), Biochem. Biophys. Res. Commun., 371, 59-62.
[Karim 2010] Karim, M.; Hashinaga, F. Possible role of carboxyl and imidazole groups in the catalysis of pummelo limonoid glucosyltransferase (2010), Chin. J. Catal., 31, 1445-1451.
[Devaiah 2016] Devaiah, S.P.; Owens, D.K.; Sibhatu, M.B.; Sarkar, T.R.; Strong, C.L.; Mallampalli, V.K.; Asiago, J.; Cooke, J.; Kiser, S.; Lin, Z.; Wamucho, A.; Hayford, D.; Williams, B.E.; Loftis, P.; Berhow, M.; Pike, L.M.; McIntosh, C.A. Identification, recombinant expression, and biochemical analysis of putative secondary product glucosyltransferases from Citrus paradisi (2016), J. Agric. Food Chem., 64, 1957-1969.
[Arora 2018b] Arora, S.; Mohanpuria, P.; Sidhu, G. Citrus limonoids mechanism, function and its metabolic engineering for human health (2018), Fruits, 73, 158-173 .